ADP-L-glycero-beta-D-manno-heptose biosynthesis in Yersinia pseudotuberculosis serotype O:3 (strain YPIII)

Class: Nucleotide-sugar biosynthesis

Sub-pathway: ADP-L-glycero-beta-D-manno-heptose from D-glycero-beta-D-manno-heptose 7-phosphate
Step 1 of 4: Bifunctional protein HldE, gene hldE (YPK_0645), UniProt B1JM26, EC 2.7.1.167, 2.7.7.70
  D-glycero-beta-D-manno-heptose 7-phosphate + ATP = D-glycero-beta-D-manno-heptose 1,7-bisphosphate + ADP + H(+) [RHEA:27473]
  D-glycero-beta-D-manno-heptose 1-phosphate + ATP + H(+) = ADP-D-glycero-beta-D-manno-heptose + diphosphate [RHEA:27465]
  Evidence for the pathway: by sequence model
Step 3 of 4: Bifunctional protein HldE, gene hldE (YPK_0645), UniProt B1JM26, EC 2.7.1.167, 2.7.7.70
  D-glycero-beta-D-manno-heptose 7-phosphate + ATP = D-glycero-beta-D-manno-heptose 1,7-bisphosphate + ADP + H(+) [RHEA:27473]
  D-glycero-beta-D-manno-heptose 1-phosphate + ATP + H(+) = ADP-D-glycero-beta-D-manno-heptose + diphosphate [RHEA:27465]
  Function: Catalyzes the phosphorylation of D-glycero-D-manno-heptose 7-phosphate at the C-1 position to selectively form D-glycero-beta-D-manno-heptose-1,7-bisphosphate.
  Function: Catalyzes the ADP transfer from ATP to D-glycero-beta-D-manno-heptose 1-phosphate, yielding ADP-D-glycero-beta-D-manno-heptose.
  Evidence for the pathway: by sequence model
Step 4 of 4: ADP-L-glycero-D-manno-heptose-6-epimerase, gene hldD (YPK_4146), UniProt B1JQW4, EC 5.1.3.20
  ADP-D-glycero-beta-D-manno-heptose = ADP-L-glycero-beta-D-manno-heptose [RHEA:17577]
  Cofactors: NADP(+)
  Evidence for the pathway: by sequence model
